Organism: Homo sapiens
Type: enzyme
EC: 1.11.1.12, 1.11.1.9
Location: Cytoplasm; Mitochondrion
General function: Involved in glutathione peroxidase activity
Specific function: Protects cells against membrane lipid peroxidation and cell death. Required for normal sperm development and male fertility. Could play a major role in protecting mammals from the toxicity of ingested lipid hydroperoxides. Essential for embryonic development. Protects from radiation and oxidative damage (By similarity).
Domains: GSHPx (PF00255)

Reactions:
Glutathione + a lipid hydroperoxide = Oxidized glutathione + lipid + Water (experimental data)
Lipid hydroperoxide + Glutathione = Lipid + Oxidized glutathione + Water (experimental data; R03167)

Pathways:
Glutathione metabolism (map00480)

Associated metabolites:
Glutathione (PMID 17139284, 17016423, 12751792, 17503194, 14967915); 5(S)-Hydroperoxyeicosatetraenoic acid; Selenium; Water; Hydrogen peroxide; Oxidized glutathione; 15-HETE; 15(S)-HPETE; 5-HETE; 5-HPETE; Selenocysteine

Gene Ontology:
Biological process: response to oxidative stress; multicellular organismal development; phospholipid metabolic process
Cellular component: mitochondrion
Function: antioxidant activity; peroxidase activity; glutathione peroxidase activity
Molecular function: phospholipid-hydroperoxide glutathione peroxidase activity; glutathione peroxidase activity
Process: response to oxidative stress; response to stress; response to stimulus; oxidation reduction; metabolic process

References:
PMID 15489334, PMID 19608861, PMID 15057824, PMID 8039723, PMID 9705830, PMID 17630701, PMID 12606444

Protein: Phospholipid hydroperoxide glutathione peroxidase, mitochondrial (gene GPX4, UniProt P36969, HMDBP00829, locus 19p13.3); also called GPx-4, GSHPx-4, Glutathione peroxidase 4, PHGPx